HLA-DMA (Homo sapiens): relations recorded in Comparative Toxicogenomics Database
This database curates links between chemicals and genes. Its gene-to-gene pairs are inferred by rule, often only because both genes are linked to the same chemical, so the cited papers may not show a direct effect.

HLA-DMA has its expression controlled by NOG [PMID 27188386].
HLA-DMA is affected by 2,3,7,8-tetrachlorodibenzodioxine [PMID 19684285]; 4,4'-sulfonyldiphenol [PMID 31601247]; Arsenic [PMID 27838757]; CGP 52608 [PMID 28238834]; Lactic Acid [PMID 30851411]; Omeprazole [PMID 25811541]; acrylamide [PMID 32763439]; all-trans-retinoic acid [PMID 33167477]; aristolochic acid A [PMID 33212167]; atrazine [PMID 22378314]; benzo[a]pyrene [PMID 27901495]; benzo[a]pyrene diol epoxide I [PMID 20382639]; bisphenol A [PMID 31601247]; cisplatin [PMID 21791302, 27392435]; cyclosporin A [PMID 20106945, 27989131]; dexamethasone [PMID 25047013]; dorsomorphin [PMID 27188386]; entinostat [PMID 26272509, 27188386]; fonofos [PMID 22847954]; fulvestrant [PMID 31601247]; lead(0) [PMID 19921347]; mercury dibromide [PMID 27188386]; methyl methanesulfonate [PMID 23649840]; nickel sulfate [PMID 16780908]; panobinostat [PMID 21791302, 26272509, 27188386].
HLA-DMA is affected by paracetamol [PMID 25811541]; parathion [PMID 22847954]; quercetin [PMID 16455785, 21632981]; rifampicin [PMID 24552687]; silicon dioxide [PMID 25895662]; silver molecular entity [PMID 29703973]; sodium arsenite [PMID 25879800]; sodium dichromate [PMID 17685462]; sulforaphane [PMID 26833863]; tamibarotene [PMID 17229644]; temozolomide [PMID 31758290]; terbufos [PMID 22847954]; thapsigargin [PMID 22378314]; trichostatin A [PMID 26272509, 26705709, 27188386]; tunicamycin [PMID 22378314]; valdecoxib [PMID 25811541]; valproic acid [PMID 21318169, 23179753, 25979313, 26272509, 27188386, 29154799]; vorinostat [PMID 26272509, 27188386]; zoledronic acid [PMID 24714768].
HLA-DMA is in a complex with RORA.